An enzyme

Name of this enzyme: Transferred to 3.4.16.6
EC 3.4.21.13
Class: Hydrolases > Acting on peptide bonds (peptidases) > Serine endopeptidases

Comment:
- Transferred entry: Phaseolus proteinase. Now EC 3.4.16.6, carboxypeptidase D

History:
- EC 3.4.21.13 created 1972, deleted 1978
